A lipid-related gene of Danio rerio (LIPID MAPS Proteome Database).

Similarity: Belongs to the FPP/GGPP synthase family.
GO function: transferase activity (IEA)
GO process: isoprenoid biosynthetic process (IEA)
Domains: Isoprenoid synthase domain; Polyprenyl synthetase

This is fdps, farnesyl diphosphate synthase (farnesyl pyrophosphate synthetase, dimethylallyltranstransferase, geranyltranstransferase) (Danio rerio).